Pathway: thiamine diphosphate biosynthesis
Organism: Shouchella clausii (strain KSM-K16) (Alkalihalobacillus clausii)

Class: Cofactor biosynthesis

Member: Thiazole synthase, gene thiG (ABC1735), UniProt Q5WH85, EC 2.8.1.10
  [ThiS sulfur-carrier protein]-C-terminal-Gly-aminoethanethioate + 2-iminoacetate + 1-deoxy-D-xylulose 5-phosphate = [ThiS sulfur-carrier protein]-C-terminal Gly-Gly + 2-[(2R,5Z)-2-carboxy-4-methylthiazol-5(2H)-ylidene]ethyl phosphate + 2 H2O + H(+) [RHEA:26297]
  Location: Cytoplasm
  Function: Catalyzes the rearrangement of 1-deoxy-D-xylulose 5-phosphate (DXP) to produce the thiazole phosphate moiety of thiamine. Sulfur is provided by the thiocarboxylate moiety of the carrier protein ThiS. In vitro, sulfur can be provided by H(2)S.
  Evidence for the pathway: by sequence model
Member: Probable tRNA sulfurtransferase, gene thiI (ABC2749), UniProt Q5WEC6, EC 2.8.1.4
  [ThiI sulfur-carrier protein]-S-sulfanyl-L-cysteine + a uridine in tRNA + 2 reduced [2Fe-2S]-[ferredoxin] + ATP + H(+) = [ThiI sulfur-carrier protein]-L-cysteine + a 4-thiouridine in tRNA + 2 oxidized [2Fe-2S]-[ferredoxin] + AMP + diphosphate [RHEA:24176]
  [ThiS sulfur-carrier protein]-C-terminal Gly-Gly-AMP + S-sulfanyl-L-cysteinyl-[cysteine desulfurase] + AH2 = [ThiS sulfur-carrier protein]-C-terminal-Gly-aminoethanethioate + L-cysteinyl-[cysteine desulfurase] + A + AMP + 2 H(+) [RHEA:43340]
  Location: Cytoplasm
  Evidence for the pathway: by sequence model

Sub-pathway: 4-methyl-5-(2-phosphoethyl)-thiazole from 5-(2-hydroxyethyl)-4-methylthiazole
Step 1 of 1: Hydroxyethylthiazole kinase, gene thiM (ABC2912), UniProt Q5WDW4, EC 2.7.1.50
  5-(2-hydroxyethyl)-4-methylthiazole + ATP = 4-methyl-5-(2-phosphooxyethyl)-thiazole + ADP + H(+) [RHEA:24212]
  Cofactors: Mg(2+)
  Function: Catalyzes the phosphorylation of the hydroxyl group of 4-methyl-5-beta-hydroxyethylthiazole (THZ).
  Evidence for the pathway: by sequence model

Sub-pathway: thiamine phosphate from 4-amino-2-methyl-5-diphosphomethylpyrimidine and 4-methyl-5-(2-phosphoethyl)-thiazole
Step 1 of 1: Thiamine-phosphate synthase, gene thiE (ABC1733), UniProt Q5WH87, EC 2.5.1.3
  2-[(2R,5Z)-2-carboxy-4-methylthiazol-5(2H)-ylidene]ethyl phosphate + 4-amino-2-methyl-5-(diphosphooxymethyl)pyrimidine + 2 H(+) = thiamine phosphate + CO2 + diphosphate [RHEA:47844]
  2-(2-carboxy-4-methylthiazol-5-yl)ethyl phosphate + 4-amino-2-methyl-5-(diphosphooxymethyl)pyrimidine + 2 H(+) = thiamine phosphate + CO2 + diphosphate [RHEA:47848]
  4-methyl-5-(2-phosphooxyethyl)-thiazole + 4-amino-2-methyl-5-(diphosphooxymethyl)pyrimidine + H(+) = thiamine phosphate + diphosphate [RHEA:22328]
  Cofactors: Mg(2+)
  Evidence for the pathway: by sequence model
